MNXR202457: reaction in the MetaNetX namespace

Reaction: AH2 (MNXM1105763) + (E)-coniferaldehyde (MNXM858) = A (MNXM35) + (E)-coniferol (MNXM880)
Not balanced or not checked.

The same reaction in each source database:
- Rhea 76455: (E)-coniferol + A = (E)-coniferaldehyde + AH2
